One subsystem of Richards2016 - Genome-scale metabolic reconstruction of Methanococcus maripaludis (iMR539) (BioModels BIOMD0000001099), a genome-scale metabolic model of Methanococcus maripaludis: 1 reaction and 2 genes.

- H+ + 4-Carboxymuconolactone → 3-oxoadipate-enol-lactone + CO2 in the cytosol. 4-Carboxymuconolactone carboxy-lyase (EC 4.1.1.44), encoded by MMP0807 or MMP0486.

Genes: MMP0807, MMP0486

Subsystem: Protocatechuate branch of beta-ketoadipate pathway